Pathway: isopentenyl diphosphate biosynthesis via DXP pathway
Organism: Thermus thermophilus

Class: Isoprenoid biosynthesis

Sub-pathway: isopentenyl diphosphate from 1-deoxy-D-xylulose 5-phosphate
Step 5 of 6: 4-hydroxy-3-methylbut-2-en-1-yl diphosphate synthase (flavodoxin), gene ispG, UniProt Q84GJ3, EC 1.17.7.3
  (2E)-4-hydroxy-3-methylbut-2-enyl diphosphate + oxidized [flavodoxin] + H2O + 2 H(+) = 2-C-methyl-D-erythritol 2,4-cyclic diphosphate + reduced [flavodoxin] [RHEA:43604] PMID:12482607
  Cofactors: [4Fe-4S] cluster
  Function: Converts 2C-methyl-D-erythritol 2,4-cyclodiphosphate (ME-2,4cPP) into 1-hydroxy-2-methyl-2-(E)-butenyl 4-diphosphate.
  Evidence for the pathway: by sequence model
